Relations between molecules in a Homo sapiens pathway from PathBank.
These relations were computed from reaction records, so a cited paper may support only one of the underlying steps.

GMPS catalyses a step that precedes the step catalysed by TPMT.
HPRT1 catalyses a step that precedes the step catalysed by IMPDH1 [PMID 942489, 2902093, 3008106, 5767308, 6093778, 6853490 and 3 more]; TPMT [PMID 657528, 5767308, 7682415, 9132023, 23811272].
IMPDH1 catalyses a step that precedes the step catalysed by GMPS [PMID 942489, 2902093, 7706277, 7763314, 7903306, 8089153 and 2 more].
TPMT catalyses a step that precedes the step catalysed by ADK.
Each of S-adenosyl-L-methionine, 6-Thioguanosine monophosphate is consumed under control of TPMT.
5-O-phosphono-alpha-D-ribofuranosyl diphosphate is consumed under control of HPRT1.
Each of Thioxanthine monophosphate, L-glutamine is consumed under control of GMPS.
purine-6-thiol is consumed under control of AOX1, HPRT1, XDH; TPMT [PMID 8316220, 8561894, 9177237, 10331075, 13981612, 15788214 and 3 more].
9-(5-phosphoribofuranosyl)-6-mercaptopurine is consumed under control of IMPDH1, TPMT.
Each of 6-methylthioinosine, 6-Methylthiopurine 5'-monophosphate ribonucleotide is consumed under control of ADK.
S-adenosyl-L-methionine is used to produce S-adenosyl-L-homocysteine [PMID 1528988, 1594447, 1847521, 1965190, 2001229, 2403362 and 29 more]; 6-Methylthiopurine 5'-monophosphate ribonucleotide, 6-methylthioinosine, 6-methylthiopurine.
5-O-phosphono-alpha-D-ribofuranosyl diphosphate is used to produce 9-(5-phosphoribofuranosyl)-6-mercaptopurine.
Thioxanthine monophosphate is used to produce 6-Thioguanosine monophosphate, adenosine 5'-monophosphate.
L-glutamine is used to produce adenosine 5'-monophosphate [PMID 911815, 1874447, 1998498, 2176490, 2564390, 2785919 and 25 more]; 6-Thioguanosine monophosphate.
purine-6-thiol is used to produce 6-Thiourate, 8-Hydroxythioguanine, 9-(5-phosphoribofuranosyl)-6-mercaptopurine, S-adenosyl-L-homocysteine; 6-methylthiopurine [PMID 10331075, 13981612, 15788214, 16267626, 24734162].
9-(5-phosphoribofuranosyl)-6-mercaptopurine is used to produce 6-Methylthiopurine 5'-monophosphate ribonucleotide, S-adenosyl-L-homocysteine, Thioxanthine monophosphate.
6-methylthioinosine is used to produce 6-Methylthiopurine 5'-monophosphate ribonucleotide, ATP.
6-Methylthiopurine 5'-monophosphate ribonucleotide is used to produce 6-methylthioinosine.
6-Thioguanosine monophosphate is used to produce S-adenosyl-L-homocysteine.
ADK controls production of 6-Methylthiopurine 5'-monophosphate ribonucleotide, 6-methylthioinosine.
AOX1 controls production of 8-Hydroxythioguanine.
GMPS controls production of adenosine 5'-monophosphate [PMID 4073493]; 6-Thioguanosine monophosphate.
HPRT1 controls production of 9-(5-phosphoribofuranosyl)-6-mercaptopurine.
IMPDH1 controls production of Thioxanthine monophosphate.
TPMT controls production of 6-Methylthiopurine 5'-monophosphate ribonucleotide, 6-methylthioinosine, S-adenosyl-L-homocysteine; 6-methylthiopurine [PMID 657528, 2585022, 2758725, 4304985, 10331075, 11479220 and 8 more].
XDH controls production of 6-Thiourate [PMID 8670112, 17301077, 24824603, 33929082].
S-adenosyl-L-methionine reacts with 6-Thioguanosine monophosphate, 9-(5-phosphoribofuranosyl)-6-mercaptopurine, purine-6-thiol.
ADP reacts with 6-methylthioinosine.
5-O-phosphono-alpha-D-ribofuranosyl diphosphate reacts with purine-6-thiol.
Thioxanthine monophosphate reacts with L-glutamine.
SLC28A2 controls transport of the chemical purine-6-thiol; sodium(1+) [PMID 9435697, 9647364, 10455109, 16265592, 16530731, 17412768 and 4 more].
SLC28A3 controls transport of the chemical purine-6-thiol; sodium(1+) [PMID 9647364, 11032837, 16265592, 16530731, 17412768, 17996297 and 3 more].
SLC29A1 controls transport of the chemical purine-6-thiol, sodium(1+).
SLC29A2 controls transport of the chemical purine-6-thiol.

Genes (11): ADK, AOX1, GMPS, HPRT1, IMPDH1, SLC28A2, SLC28A3, SLC29A1, SLC29A2, TPMT, XDH
Small molecules (17): 5-O-phosphono-alpha-D-ribofuranosyl diphosphate; 6-Methylthiopurine 5'-monophosphate ribonucleotide; 6-Thioguanosine monophosphate; 6-Thiourate; 6-methylthioinosine; 6-methylthiopurine; 8-Hydroxythioguanine; 9-(5-phosphoribofuranosyl)-6-mercaptopurine; ADP; ATP; L-glutamine; S-adenosyl-L-homocysteine; S-adenosyl-L-methionine; Thioxanthine monophosphate; adenosine 5'-monophosphate; purine-6-thiol; sodium(1+)

Pathway: Mercaptopurine Metabolism Pathway